Pathway figure: Tocopherol and Tocotrienol Structures and Biosynthesis.(A) Detailed chemical structures of tocopherol and tocotrienol
Paper: Engineering Vitamin E Content: From Arabidopsis Mutant to Soy Oil. Alison L. Van Eenennaam, et al. Plant Cell. 2003 Dec;15(12):3007-3019. PMC282849, F1

Caption: Tocopherol and Tocotrienol Structures and Biosynthesis.(A) Detailed chemical structures of tocopherol and tocotrienol. The canonical structures are shown, with R-group modifications illustrated in the gridded box at top right.(B) Final steps of the tocopherol biosynthetic pathway (). MEP, methylerythritol phosphate; VTE1, tocopherol cyclase; VTE2, homogentisic acid prenyltransferase; VTE3, 2-methyl-6-phytylbenzoquinol (MPBQ) methyltransferase; VTE4, γ-tocopherol methyltransferase.
